MNXR149649: R06618

Reaction: LSM-6641 (MNXM1364190) = gibberellin A7 (MNXM1364249)
Not balanced or not checked.
Compounds:
- LSM-6641 (MNXM1364190; chebi:95296), C19H22O6, charge 0, SMILES C=C1C[C@]23C[C@@]1(O)CC[C@H]2[C@@]12C=C[C@H](O)[C@](C)(C(=O)O1)[C@H]2[C@@H]3C(=O)O
- gibberellin A7 (MNXM1364249; chebi:32903), C19H22O5, charge 0, SMILES C=C1C[C@]23C[C@H]1CC[C@H]2[C@@]12C=C[C@H](O)[C@](C)(C(=O)O1)[C@H]2[C@@H]3C(=O)O

The same reaction in each source database:
- KEGG R06618: Gibberellin A7 <=> Gibberellin A3
- ModelSEED rxn04469 (R06618): Gibberellin A7 = Gibberellin
